# Tarenflurbil (USAN/INN)
KEGG drug D09010
Also called: R-Flurbiprofen

Properties:
Formula: C15H13FO2
Exact mass: 244.0900
Mol weight: 244.26

Efficacy:
Dementia therapeutic agent, gamma-Secretase inhibitor

Targets:
PSEN1/PSENEN/NCSTN/APH1A

Pathways of the targets:
Notch signaling pathway (hsa04330)
Neurotrophin signaling pathway (hsa04722)
Alzheimer disease (hsa05010)

Classification:
Target-based classification of drugs > Peptidases and inhibitors > Aspartic peptidases > Presenilin family > PSEN1/PSENEN/NCSTN/APH1A

Comment:
Treatment of Alzheimer's disease

Cross-references:
CAS: 51543-40-9
PubChem: 96025693
PDB-CCD: FLR[PDBj]
LigandBox: D09010
J-GLOBAL: J261.753F
